Ccnd2 (MGI:MGI:88314)
GO-CAM causal activity model. Organism: Mus musculus.

Annotated activities:
- Ccnd2 acts causally upstream of or within long-term memory [PMID 23714078]
- Ccnd2 acts causally upstream of or within regulation of cell cycle [PMID 11809706]
- Ccnd2 acts causally upstream of or within adult locomotory behavior [PMID 23714078]
- Ccnd2 acts causally upstream of or within cellular response to X-ray [PMID 23714078]
- Ccnd2 has protein binding; input Cdk6 [PMID 21652635]
- Ccnd2 has protein binding; input Cdkn1b [PMID 8033213]
Other statements:
- Ccnd2 (located in nucleus) [PMID 23109711]
- Ccnd2 (part of cyclin D2-CDK4 complex) [PMID 8543804]